Pcx (MGI:MGI:97520)
GO-CAM causal activity model. Organism: Mus musculus.

Other statements:
- Pcx (located in mitochondrial inner membrane) [high throughput direct assay: PMID 12865426]
- Pcx (located in mitochondrion (part of brain)) [high throughput direct assay: PMID 14651853]
- Pcx (located in mitochondrion (part of heart)) [high throughput direct assay: PMID 14651853]
- Pcx (located in mitochondrion (part of liver)) [high throughput direct assay: PMID 14651853]
- Pcx (located in mitochondrion (part of metanephros)) [high throughput direct assay: PMID 14651853]
- Pcx (located in mitochondrion) [high throughput direct assay: PMID 18614015]